MNXR116367: RXN-10432.c

Reaction: diphosphate (MNXM11) + (indol-3-yl)acetyl-L-tyrosine (MNXM18663) + H(+) (MNXM1) + AMP (MNXM728294) = (indol-3-yl)acetate (MNXM383) + ATP (MNXM3) + L-tyrosine (MNXM76)
Mass and charge balanced.
Compounds:
- diphosphate (MNXM11; chebi:33019), HO7P2, charge -3, SMILES [H]OP(=O)([O-])OP(=O)([O-])[O-]
- (indol-3-yl)acetyl-L-tyrosine (MNXM18663; metacycM:CPD-11229), C19H17N2O4, charge -1, SMILES O=C(CC1=CNC2=C1C=CC=C2)N[C@@H](CC1=CC=C(O)C=C1)C(=O)[O-]
- H(+) (MNXM1; mnx:PROTON), H, charge 1, SMILES [H+]
- AMP (MNXM728294; chebi:456215), C10H12N5O7P, charge -2, SMILES NC1=NC=NC2=C1N=CN2[C@@H]1O[C@H](COP(=O)([O-])[O-])[C@@H](O)[C@H]1O
- (indol-3-yl)acetate (MNXM383; chebi:30854), C10H8NO2, charge -1, SMILES O=C([O-])CC1=CNC2=C1C=CC=C2
- ATP (MNXM3; chebi:30616), C10H12N5O13P3, charge -4, SMILES NC1=NC=NC2=C1N=CN2[C@@H]1O[C@H](COP(=O)([O-])OP(=O)([O-])OP(=O)([O-])[O-])[C@@H](O)[C@H]1O
- L-tyrosine (MNXM76; chebi:58315), C9H11NO3, charge 0, SMILES [NH3+][C@@H](CC1=CC=C(O)C=C1)C(=O)[O-]
EC numbers: 6.3; 6.3.-.-

The same reaction in each source database:
- MetaCyc RXN-10432: (indol-3-yl)acetate + L-tyrosine + ATP => H+ + (indol-3-yl)acetyl-L-tyrosine + AMP + diphosphate
- ModelSEED rxn20906 (RXN-10432.c): ATP + L-Tyrosine + Indoleacetate = PPi + AMP + 2 H+ + IAA-Tyr
